Curated chemical-gene interactions, Comparative Toxicogenomics Database
Organism: Rattus norvegicus

The compound results in increased expression of mRNA:
- Cyp4a2 (PMID 22442195)

The compound results in increased localization of protein:
- Nfatc4 (PMID 16055480)

Interactions in context:
- the compound affects the reaction [CYP4A1 protein affects the susceptibility to Phenylephrine] (PMID 11124159)
- the compound inhibits the reaction [DDMS inhibits the reaction [CYP4A1 protein results in increased susceptibility to Phenylephrine]] (PMID 12388396)
- CYP4A1 protein results in increased chemical synthesis of the compound (PMID 11124159)
- Cyclosporine inhibits the reaction [the compound results in increased localization of NFATC4 protein] (PMID 16055480)
- Tacrolimus inhibits the reaction [the compound results in increased localization of NFATC4 protein] (PMID 16055480)
- HET0016 inhibits the reaction [POMC protein affects the abundance of the compound] (PMID 19458537)
- POMC protein results in increased abundance of the compound (PMID 18067589, 19458537)

Effects on cell and tissue processes:
- the compound affects calcium-activated potassium channel activity, in Brain, Astrocytes, Cells, Cultured (PMID 27174801)
- [Cyclosporine results in increased epoxygenase P450 pathway] which results in increased chemical synthesis of the compound, in Kidney (PMID 28899749)
- [HET0016 results in decreased epoxygenase P450 pathway] which results in decreased chemical synthesis of the compound, in Kidney, Blood Vessels (PMID 28899749)
- Nifedipine inhibits the reaction [[Cyclosporine results in increased epoxygenase P450 pathway] which results in increased chemical synthesis of the compound], in Kidney (PMID 28899749)
- [Nifedipine results in increased epoxygenase P450 pathway] which results in increased chemical synthesis of the compound, in Kidney (PMID 28899749)
- Verapamil inhibits the reaction [[Cyclosporine results in increased epoxygenase P450 pathway] which results in increased chemical synthesis of the compound], in Kidney (PMID 28899749)
- [Verapamil results in increased epoxygenase P450 pathway] which results in increased chemical synthesis of the compound, in Kidney (PMID 28899749)
- the compound affects the reaction [Sodium Chloride, Dietary affects regulation of blood pressure], in Arteries (PMID 22442195)
- [Copper Sulfate affects regulation of metabolic process] which results in increased abundance of the compound, in Feces (PMID 32027963)

Compound: 20-hydroxy-5,8,11,14-eicosatetraenoic acid (MeSH C055987)
